# Cherubism
KEGG disease H00497
Category: Digestive system disease

Cherubism is an uncommon disorder of the jaws in childhood. The maxillary bones are replaced with pseudocystic osteolytic lesions, affecting dentition. Mutated SH3BP2, which can enhance BCR signaling, is involved in the pathogenesis of cherubism.

Genes
* SH3BP2 (SH3 domain binding protein 2)

Pathways
* Natural killer cell mediated cytotoxicity (hsa04650)

Classification
* Human diseases in ICD-11 classification > 20 Developmental anomalies > Multiple developmental anomalies or syndromes > LD24  Syndromes with skeletal anomalies as a major feature

Cross-references
* ICD-11: LD24.22
* MeSH: D002636
* OMIM: 118400

References
* Baskin B et al. Cherubism GeneReviews (1993)
* Mortellaro C et al. Diagnosis and treatment of familial cherubism characterized by early onset and rapid development. J Craniofac Surg 20:116-20 (2009) doi:10.1097/SCS.0b013e318190e23c
* Ogi K et al. Enhancement of B-cell receptor signaling by a point mutation of adaptor protein 3BP2 identified in human inherited disease cherubism. Genes Cells 16:951-60 (2011) doi:10.1111/j.1365-2443.2011.01539.x
